Reaction: GTP (MNXM1103553) + a 5'-end diphospho-ribonucleoside in mRNA (MNXM1135064) = a 5'-end (5'-triphosphoguanosine)-ribonucleoside in mRNA (MNXM1135065) + diphosphate (MNXM11)
Not balanced or not checked.

The same reaction in each source database:
- Rhea: a 5'-end diphospho-ribonucleoside in mRNA + GTP + H(+) = a 5'-end (5'-triphosphoguanosine)-ribonucleoside in mRNA + diphosphate

Names: mRNA guanylyltransferase
EC numbers: 2.7.7.50 (mRNA guanylyltransferase)
Source identifiers: Rhea 67012
MetaNetX MNXR194697
